Type: synthetic organic

Targets:
1. A1 receptor [Adora1] (antagonist, selective; pKi 9.0-9.7; rat; PMID 16902942, 12014951, 2067592)
2. A1 receptor [ADORA1] (antagonist, selective; pKi 7.4-9.2; human; PMID 9920910, 16020631, 15740718, 16902942, 8032613)
3. A2A receptor [ADORA2A] (antagonist; pKi 6.6-7.2; human; PMID 9459566, 9933143, 9920286, 9179373, 16902942)
4. A2A receptor [Adora2a] (antagonist, selective; pKi 6.3-6.8; rat; PMID 12014951, 10838015)
5. A2B receptor [ADORA2B] (antagonist; pKi 6.9-7.3; human; PMID 16020631, 15194002, 16902942, 12014951)
6. A2B receptor [Adora2b] (antagonist, selective; pKi 6.7-6.7; rat; PMID 12014951, 12954362)
7. A2B receptor [Adora2b] (antagonist, non-selective; pKi 7.1; mouse; PMID 19141710)
8. A3 receptor [Adora3] (antagonist, selective; pKi 4.4-7.6; rat; PMID 7929142, 16902942, 9351976)
9. A3 receptor [ADORA3] (antagonist, selective; pKi 5.4-6.6; human; PMID 8234299, 9459566, 10779381, 16902942, 11906291, 9351976)

Ligand: DPCPX